Neddylation (part 2 of 2)

Organism: Homo sapiens
Source: Reactome R-HSA-8951664

Part of: Post-translational protein modification

Steps in order, 44 in all:

29. COP9 signalosome deneddylates cytosolic CRL E3 ubiquitin ligase complexes
The COP9 signalosome (also known as CSN) is a highly conserved multi-subunit enzymatic complex that plays a role as the sole CRL ubiquitin ligase deneddylase. Deneddylation decreases ubiquitin ligase activity of CRL complexes, and is required for the sCAND1 binding to the cullin subunit. The CSN is required for stabilization of CRL substrate receptors: without the CSN, CRL complexes are "hyper-active" and promote their own degradation through autoubiquitination. Both the CSN and CAND1 allow remodeling of the ubiquitin ligase complex through exchange of the ubiquitin substrate specific receptors (Cope et al, 2006; Denti et al, 2006; Peth et al, 2007; Schmidt et al, 2009; Enchev et al, 2012; Pierce et al, 2013; Zemla et al, 2013; Wu et al, 2013, reviewed in Wei et al, 2008). Deregulation of the CRL-CSN pathway causes misregulation of numerous important cellular targets and has been implicated in the development of some cancers (reviewed in Gummlich et al, 2013).
Equation: NEDD8 CRL E3 ubiquitin ligases:COMMDs:CCDC22:DCUN1Ds -> CRL E3 ubiquitin ligase complex:COMMDs:CCDC22:DCUN1Ds + NEDD8
Location: cytosol
Catalysed by: COP9, deNEDDylase activity
Where:
  NEDD8 CRL E3 ubiquitin ligases:COMMDs:CCDC22:DCUN1Ds = any of NEDD8-CRL1 E3 ubiquitin ligase:COMMDs:CCDC22:DCUN1Ds, NEDD8-CRL2 E3 ubiquitin ligase:COMMDs:CCDC22:DCUN1D1,2,4,5, NEDD8-CRL3 E3 ubiquitin ligase:COMMDs:CCDC22:DCUN1D1,2,4,5, NEDD8-CRL5 E3 ubiquitin ligase:COMMDs:CCDC22:DCUN1Ds
  NEDD8-CRL1 E3 ubiquitin ligase:COMMDs:CCDC22:DCUN1Ds = complex of NEDD8-CRL1 E3 ligase complex, DCUN1Ds, COMMDs:CCDC22
  NEDD8-CRL1 E3 ligase complex = complex of F-box protein, RBX1, G76-NEDD8-K720-CUL1, Skp1
  F-box protein = any of BTRC, CCNF, SKP2, FBXL3, FBXL4, FBXL5, FBXL7, FBXL8, FBXL12, FBXL13, FBXL14, FBXL15, FBXL16, FBXL18, FBXL19, FBXL20, FBXL21 (FBXL21P), FBXL22, FBXO2, FBXO4, FBXO6, FBXO7, FBXO9, FBXO10, FBXO11, FBXO15, FBXO17, FBXO21, FBXO22, FBXO27, FBXO30, FBXO31, FBXO32, FBXO40, FBXO41, FBXO44, FBXW2, FBXW4, FBXW5, FBXW7, FBXW8, FBXW9, FBXW10, FBXW11, FBXW12, LMO7
  G76-NEDD8-K720-CUL1: with neddylated lysine at 720
  DCUN1Ds = any of DCUN1D1, DCUN1D2, DCUN1D4, DCUN1D5, DCUN1D3
  COMMDs:CCDC22 = complex of CCDC22, COMMDs
  COMMDs = any of COMMD1, COMMD2, COMMD3, COMMD4, COMMD5, COMMD6, COMMD7, COMMD8, COMMD9(2-198), COMMD10
  NEDD8-CRL2 E3 ubiquitin ligase:COMMDs:CCDC22:DCUN1D1,2,4,5 = complex of NEDD8-CRL2 E3 ligase complex, DCUN1D1,2,4,5, COMMDs:CCDC22
  NEDD8-CRL2 E3 ligase complex = complex of CUL2-box protein, RBX1, ELOC, G76-NEDD8-K689-CUL2, ELOB
  CUL2-box protein = any of VHL, FEM1A, FEM1b, FEM1C, LRR1
  G76-NEDD8-K689-CUL2: with neddylated lysine at 689
  DCUN1D1,2,4,5 = any of DCUN1D1, DCUN1D2, DCUN1D4, DCUN1D5
  NEDD8-CRL3 E3 ubiquitin ligase:COMMDs:CCDC22:DCUN1D1,2,4,5 = complex of NEDD8-CUL3:RBX1:BTB, DCUN1D1,2,4,5, COMMDs:CCDC22
  NEDD8-CUL3:RBX1:BTB = complex of G76-NEDD8-K712-CUL3, BTB proteins, RBX1
  G76-NEDD8-K712-CUL3: with neddylated lysine at 712
  BTB proteins = any of KEAP1, KLHL13, KLHL20, KLHL21, KLHL9, ZBTB16, KLHL11, BTBD1, BTBD6, KBTBD13, KBTBD7, KBTBD8, KCTD7, KLHL2, KLHL22, KLHL25, KLHL3, KLHL41, KLHL42, KLHL5, GAN, KBTBD6, KCTD6
  NEDD8-CRL5 E3 ubiquitin ligase:COMMDs:CCDC22:DCUN1Ds = complex of NEDD8-CRL5 E3 ligase, COMMDs:CCDC22, DCUN1Ds
  NEDD8-CRL5 E3 ligase = complex of RNF7, G76-NEDD8-K724-CUL5, CUL5-box protein, ELOC, ELOB
  G76-NEDD8-K724-CUL5: with neddylated lysine at 724
  CUL5-box protein = any of ANKRD9, ASB1, ASB10, ASB11, ASB12, ASB13, ASB14, ASB15, ASB16, ASB17, ASB18, ASB2, ASB3, ASB4, ASB5, ASB6, ASB7, ASB8, ASB9, CISH, LRRC41, NEURL2, SOCS2, SOCS3, SOCS5, SOCS6, SPSB1, SPSB2, SPSB3, SPSB4, TULP4, WSB1, WSB2
  CRL E3 ubiquitin ligase complex:COMMDs:CCDC22:DCUN1Ds = any of CRL1 E3 ubiquitin ligase:COMMDs:CCDC22:DCUN1Ds, CRL2 E3 ubiquitin ligase:COMMDs:CCDC22:DCUN1D1,2,4,5, CRL3 E3 ubiquitin ligase:COMMDs:CCDC22:DCUN1D1,2,4,5, CRL5 E3 ubiquitin ligase:COMMDs:CCDC22:DCUN1Ds
  CRL1 E3 ubiquitin ligase:COMMDs:CCDC22:DCUN1Ds = complex of SCF E3 ubiquitin ligase, DCUN1Ds, COMMDs:CCDC22
  SCF E3 ubiquitin ligase = complex of F-box protein, RBX1, Skp1, Cul1
  CRL2 E3 ubiquitin ligase:COMMDs:CCDC22:DCUN1D1,2,4,5 = complex of CRL2 E3 ubiquitin ligase, DCUN1D1,2,4,5, COMMDs:CCDC22
  CRL2 E3 ubiquitin ligase = complex of CUL2-box protein, CUL2, RBX1, ELOC, ELOB
  CRL3 E3 ubiquitin ligase:COMMDs:CCDC22:DCUN1D1,2,4,5 = complex of RBX1:CUL3:BTB, DCUN1D1,2,4,5, COMMDs:CCDC22
  RBX1:CUL3:BTB = complex of BTB proteins, RBX1, CUL3
  CRL5 E3 ubiquitin ligase:COMMDs:CCDC22:DCUN1Ds = complex of CRL5 E3 ubiquitin ligase, COMMDs:CCDC22, DCUN1Ds
  CRL5 E3 ubiquitin ligase = complex of RNF7, CUL5, CUL5-box protein, ELOC, ELOB
  COP9 = complex of COPS3, COPS2, COPS5, COPS6, COPS4, COPS8, GPS1, COP9 signalosome complex subunit 7
  COP9 signalosome complex subunit 7 = any of COPS7A, COPS7B
References, PMID: 22959436, 23453757, 16943200, 23583660, 17183367, 23535662, 16401342, 18093314, 18926707, 23535663, 19748355
Followed by: step 30

30. NEDD8 and UBD bind NUB1 and the 26S proteasome
NEDD8 ultimate buster 1 (NUB1) is a negative regulator of the NEDD8 conjugation system. NUB1 interacts with NEDD8 and another ubiquitin-like modifier, UBD (also known as FAT10) to promote their degradation and that of their conjugated proteins (Kito et al, 2001; Kamitani et al, 2001; Hipp et al, 2004; Schmidtke et al, 2006). NUB1 interacts directly with both NEDD8/UBD and with PMSD4, a subunit of the 19S cap of the 26S proteasome, through a ubiquitin-like domain (UBL), and in this way promotes the contact between the proteasome and its substrate (Kito et al, 2001; Kamitani et al, 2001; Hipp et al, 2004; Tanji et al, 2005; Schmidtke et al, 2006; reviewed in Tanaka et al, 2012; Schmidtke et al, 2014). There are two isoforms of NUB1 in human cells that differ by the presence of a 14 amino acid insertion in the NUB1L. NUB1L promotes the degradation of NEDD8 more efficiently than the short isoform (Tanaka et al, 2003).
Equation: 26S proteasome + NUB1 + NEDD8,UBD -> NEDD8,UBD:NUB1:26S proteasome
Location: cytosol
Where:
  26S proteasome = complex of 20S CP, 19S regulatory particle
  20S CP = complex of 2 20S CP inner ring, 2 20S CP outer ring
  20S CP inner ring = complex of PSMB3, PSMB7, PSMB5, PSMB6, PSMB4, PSMB2, PSMB1
  20S CP outer ring = complex of PSMA6, PSMA3, PSMA7, PSMA1, PSMA5, PSMA2, PSMA4
  19S regulatory particle = complex of 19S RP lid, 19S RP base
  19S RP lid = complex of PSMD8, LP2
  LP2 = complex of 19S RP Lid Module 1, 19S RP LP3
  19S RP Lid Module 1 = complex of PSMD11, RPN8:RPN5:RPN9:RPN11
  RPN8:RPN5:RPN9:RPN11 = complex of PSMD14, PSMD7, PSMD12, PSMD13
  19S RP LP3 = complex of PSMD6, PSMD3, SEM1
  19S RP base = complex of ADRM1, PSMD1, RPT5:RPT4, PSMC2:PSMC1:PSMD2, RPT3:RPT6
  RPT5:RPT4 = complex of PSMC6, PSMC3
  PSMC2:PSMC1:PSMD2 = complex of RPT1:RPT2, PSMD2
  RPT1:RPT2 = complex of PSMC1, PSMC2
  RPT3:RPT6 = complex of PSMC5, PSMC4
  NUB1 = any of NUB1-1, NUB1-2
  NEDD8,UBD = any of NEDD8, UBD
  NEDD8,UBD:NUB1:26S proteasome = complex of 26S proteasome, NUB1, NEDD8,UBD
References, PMID: 16707496, 12816948, 14757770, 23333871, 11585840, 16171779, 11259415, 22306028
Followed by: step 31

31. 26S- and NUB1-mediated degradation of NEDD8, UBD and their conjugates
NUB1 mediates the 26S proteasome-dependent degradation of NEDD8, UBN (also known as FAT10) and their protein conjugates (Kamitani et al, 2001; Tanji et al, 2005;Schmidtke et al, 2006; reviewed in Tanaka et al, 2012; Schmidtke et al, 2014). Unlike the case for ubiquitin, the NEDD8 moiety also seems to be subject to degradation along with its conjugated proteins.
Equation: NEDD8,UBD:NUB1:26S proteasome -> 26S proteasome + NUB1
Location: cytosol
References, PMID: 16707496, 23333871, 11585840, 16171779, 22306028

32. NEDD8:AcM-UBE2M binds CRL4 E3 ubiquitin ligase complex
UBE2M is the E2 for CRL complexes containing cullin 1, 2, 3 and 4 (Huang et al, 2009; Monda et al, 2013). Interaction between UBE2M and the CUL4A and 4B E3 complex is facilitated by a DCUN1D (also known as DCNL) scaffold protein, of which there are 5 in human cells (Kim et al, 2008; Kurz et al, 2008; Meyer-Schaller et al, 2009; Monda et al, 2013; Keuss et al, 2016). DCUN1D proteins interact with higher affinity to the N-terminally acetylated forms of UBE2F and UBE2M (Scott et al, 2011; Monda et al, 2013). Although each of the 5 DCUN1D proteins appears to interact with most cullin subtypes, specificity may arise through differences in expression and localization, and DCUN1D3 may play a specialized role in sequestering CRL E3 ligase complexes at the cell membrane (Monda et al, 2013; Keuss et al, 2016; Meyer-Schaller et al, 2009; Huang et al, 2014; reviewed in Enchev et al, 2103). Although in this pathway, COMMD proteins and DCUN1D are shown acting sequentially in the activation of the CRL E3 ligase complex, the relationship between these protein families is not totally clear, as DCUN1D proteins have been identified in complexes that also contain the inhibitor CAND1 (Kim et al, 2008; Huang et al, 2014).
CRL4 complexes ubiquitinate target proteins involved in processes such as cell cycle progression, DNA repair and replication, cell growth and metabolism (reviewed in Hannah and Zhou, 2015; Sang et al, 2015). CRL4 complexes are also hijacked by a number of viruses, redirecting the ubiquitin ligase complex to target host proteins and in this way promoting viral propagation (reviewed in Mahon et al, 2014). Note that because many of the key CRL4 ubiquitin targets are nuclear, these complexes are depicted in the nucleus. Cytoplasmic targets have also been identified, however (reviewed in Hannah and Zhou, 2015).
Equation: RBX1:CUL4:DDB1:DCAFs:COMMDs:CCDC22 + DCUN1D1,2,4,5 + NEDD8-AcM-UBE2M -> NEDD8-AcM-UBE2M:CRL4 E3 ubiquitin ligase:COMMDs:CCDC22:DCUND1,2,4,5
Location: nucleoplasm
Where:
  RBX1:CUL4:DDB1:DCAFs:COMMDs:CCDC22 = complex of RBX1:CUL4:DDB1:DCAFs, COMMDs:CCDC22
  RBX1:CUL4:DDB1:DCAFs = complex of CUL4, DDB1, DCAF protein, RBX1
  CUL4 = any of CUL4A, CUL4B
  DCAF protein = any of COP1, DDB2, DTL, ERCC8, DCAF6, DCAF7, WDTC1, DCAF13, DCAF17, DDA1, DCAF11, RBBP7, RBBP5, WDR5, DCAF10, DCAF16, DCAF4, DCAF5, DCAF8
  NEDD8-AcM-UBE2M = complex of C111-AcM-UBE2M-G76-NEDD8, G76-NEDD8-C111-AcM-UBE2M
  C111-AcM-UBE2M-G76-NEDD8: with S-(glycyl)-L-cysteine (Cys-Gly) at 76
  G76-NEDD8-C111-AcM-UBE2M: with S-(glycyl)-L-cysteine (Cys-Gly) at 111, N-acetyl-L-methionine at 1
  NEDD8-AcM-UBE2M:CRL4 E3 ubiquitin ligase:COMMDs:CCDC22:DCUND1,2,4,5 = complex of RBX1:CUL4:DDB1:DCAFs:COMMDs:CCDC22, DCUN1D1,2,4,5, NEDD8-AcM-UBE2M
References, PMID: 26344709, 23201271, 25349211, 19250909, 18206966, 25314029, 19617556, 25531226, 26460955, 18826954, 26906416
Followed by: step 33

33. AcM-UBE2M transfers NEDD8 to CRL4 E3 ubiquitin ligase complex
UBE2M transfers NEDD8 to lysine 705 of CUL4A and lysine 859 of CUL4B (Hori et al, 1999; Duda et al, 2008). Neddylation increases the ubiquitination activity of the E3 complex towards its targets, and prevents binding of the CUL4 complex with the CAND1 inhibitor (Hori et al, 1999; Duda et al, 2008). CRL4 complexes ubiquitinate target proteins involved in processes such as cell cycle progression, DNA repair and replication, cell growth and metabolism (reviewed in Hannah and Zhou, 2015; Sang et al, 2015). CRL4 complexes are also hijacked by a number of viruses, redirecting the ubiquitin ligase complex to target host proteins and in this way promoting viral propagation (reveiwed in Mahon et al, 2014). Note that because many of the key CRL4 ubiquitin targets are nuclear, these complexes are depicted in the nucleus. Cytoplasmic targets have also been identified, however (reviewed in Hannah and Zhou, 2015).
Equation: NEDD8-AcM-UBE2M:CRL4 E3 ubiquitin ligase:COMMDs:CCDC22:DCUND1,2,4,5 -> AcM-UBE2M + NEDD8-CRL4 E3 ubiquitin ligase:COMMDs:CCDC22:DCUN1D1,2,4,5
Location: nucleoplasm
Catalysed by: NEDD8-AcM-UBE2M:CRL4 E3 ubiquitin ligase:COMMDs:CCDC22:DCUND1,2,4,5, NEDD8 transferase activity (active unit: RBX1)
Where:
  AcM-UBE2M: with N-acetyl-L-methionine at 1
  NEDD8-CRL4 E3 ubiquitin ligase:COMMDs:CCDC22:DCUN1D1,2,4,5 = complex of NEDD8-CRL4 E3 ligase complex, COMMDs:CCDC22, DCUN1D1,2,4,5
  NEDD8-CRL4 E3 ligase complex = complex of DDB1, NEDD8:CUL4, DCAF protein, RBX1
  NEDD8:CUL4 = any of G76-NEDD8-K705-CUL4A, G76-NEDD8-K859-CUL4B
  G76-NEDD8-K705-CUL4A: with neddylated lysine at 705
  G76-NEDD8-K859-CUL4B: with neddylated lysine at 859
References, PMID: 26344709, 25314029, 10597293, 26460955, 18805092
Followed by: step 34

34. COP9 signalosome deneddylates nuclear CRL4 E3 ubiquitin ligase complex
The COP9 signalosome (also known as CSN) is a highly conserved multi-subunit enzymatic complex that plays a role as the sole CRL ubiquitin ligase deneddylase. Deneddylation decreases ubiquitin ligase activity of CRL complexes, and is required for the subsequent binding of CAND1 to the cullin subunit. The CSN is required for stabilization of CRL substrate receptors: without the CSN, CRL complexes are "hyper-active" and promote their own degradation through autoubiquitination. Both the CSN and CAND1 allow remodeling of the ubiquitin ligase complex through exchange of the ubiquitin substrate specific receptors (Cope et al, 2006; Denti et al, 2006; Peth et al, 2007; Schmidt et al, 2009; Enchev et al, 2012; Pierce et al, 2013; Zemla et al, 2013; Wu et al, 2013, reviewed in Wei et al, 2008). Deregulation of the CRL-CSN pathway causes misregulation of numerous important cellular targets and has been implicated in the development of some cancers (reviewed in Gummlich et al, 2013).
Equation: NEDD8-CRL4 E3 ubiquitin ligase:COMMDs:CCDC22:DCUN1D1,2,4,5 -> NEDD8 + CRL4 E3 ubiquitin ligase:COMMDs:CCDC22:DCUN1D1,2,4,5
Location: nucleoplasm
Catalysed by: CSN, deNEDDylase activity (active unit: COPS5)
Where:
  CRL4 E3 ubiquitin ligase:COMMDs:CCDC22:DCUN1D1,2,4,5 = complex of RBX1:CUL4:DDB1:DCAFs, COMMDs:CCDC22, DCUN1D1,2,4,5
  CSN = complex of COPS7, COPS6, COPS5, COPS2, COPS4, COPS8, COPS3, GPS1
  COPS7 = any of COPS7A, COPS7B
References, PMID: 22959436, 16943200, 23583660, 23535662, 16401342, 18093314, 18926707, 23535663, 19748355

35. NRF2 binds KEAP1 E3 complex
Under the basal resting conditions, cytosolic Nuclear factor erythroid 2-related NFE2L2 (NRF2) is maintained at low basal levels by constitutive proteasomal degradation. Kelch-like ECH associated protein 1 (KEAP1), which is a substrate adaptor protein for the Cullin 3 (CUL3)-dependent E3 ubiquitin ligase complex binds with and represses NFE2L2 by promoting its ubiquitination and subsequent proteasomal degradation (Itoh et al. 1999, Cullinan et al. 2004, Kobayashi et al. 2004, Zhang et al. 2004, Furukawa & Xiong 2005). Therefore, the KEAP1–CUL3–E3 ubiquitin ligase complex tightly regulates NFE2L2 protein to maintain it at a low level. NFE2L2 contains seven functional domains, known as Neh1-Neh7. Neh2 domain contains two motifs termed ETGE and DLG that are involved in interacting with KEAP1. The ETGE and the DLG motifs have overlapping binding sites on KEAP1, with the ETGE motif mediating a higher affinity interaction with KEAP1 than the DLG motif. One molecule of NFE2L2 interacts simultaneously with two KEAP1 molecules, with the DLG motif and the ETGE motif on NFE2L2 contacting similar sites on each member of the KEAP1 dimer (Tong et al, 2006; McMahon et al, 2006; Baird et al, 2013; Fukutomi et al, 2014). This complex assembly positions NFE2L2 appropriately to be ubiquitinated by the CUL3/RBX1 ubiquitin ligase, targeting it for degradation. In the presence of electrophiles or other NFE2L2 inducers, conformational changes within KEAP1 occur as inducers interact with KEAP1 'sensor cysteines'. These conformational changes disrupt the KEAP1-DLG motif interaction, repositioning NFE2L2 within the KEAP1 complex in such a way as to prevent its ubiquitination. In this 'hinge and latch model', saturation of the KEAP1:CUL3:RBX1 complex with mal-positioned and thus not degradable NFE2L2 allows newly translated NFE2L2 to accumulate and translocate into the nucleus to stimulate transcription (Tong et al, 2006; Tong et al, 2007; reviewed in Baird and Yamamoto, 2020). This NFE2L2-KEAP1 interaction is also known to be regulated negatively by multiple proteins like PALB2, DPP3 and AMER(WTX1) which competitively bind with NFE2L2/KEAP1 and allow NFE2L2 nuclear translocation. They play an important role in NFE2L2 regulation to other pathways (Mizukami et al, 2012; Lu et al, 2017; Camp et al, 2012). In addition to that, this NFE2L2-KEAP1 binding is also regulated by succinylation of KEAP1 as cysteine residue and inhibits KEAP1 binding with NRF2 in FH mutant (LOF) condition (Ooi et al, 2011).
KEAP1 and NFE2L2 mutations occur in several tumor types and KEAP1 and NFE2L2 mutations occur at a frequency of around 25% in lung cancer. The NFE2L2 pathway has multiple pro-tumorigenic functions, and NFE2L2 levels are increased in head and neck squamous cell carcinoma (HNSCC). KEAP1 somatic mutant C23Y is observed in tumors from approximately 15% of patients with lung cancer (Hayes & McMahon 2009).
Equation: 2 KEAP1:NEDD8-CUL3:RBX1 + NFE2L2 -> KEAP1:NEDD8-CUL3:RBX1:NFE2L2
Location: cytosol
Inhibitors (-): SQSTM1 oliogmer:X | PALB2 | DPP3 | CDKN1A | BRCA1 [nucleoplasm] | AMER1 | ub-K420 p-S349 SQSTM1 oligomer:KEAP1:NEDD8-CUL3:RBX1 (active unit: SQSTM1 oligomer)
Where:
  KEAP1:NEDD8-CUL3:RBX1 = complex of G76-NEDD8-K712-CUL3, RBX1, KEAP1
  KEAP1:NEDD8-CUL3:RBX1:NFE2L2 = complex of 2 KEAP1:NEDD8-CUL3:RBX1, NFE2L2
  SQSTM1 oliogmer:X = complex of 6 X, SQSTM1 oligomer
  SQSTM1 oligomer = complex of 3 SQSTM1
  ub-K420 p-S349 SQSTM1 oligomer:KEAP1:NEDD8-CUL3:RBX1 = complex of ub-K420 p-S349 SQSTM1 oligomer, KEAP1:NEDD8-CUL3:RBX1
  ub-K420 p-S349 SQSTM1 oligomer = complex of 3 ub K420 p-S349 SQSTM1
  ub K420 p-S349 SQSTM1: with O-phospho-L-serine at 349, ubiquitinylated lysine at 420
References, PMID: 15367669, 32284348, 9887101, 15572695, 22014576, 15601839, 17081101, 17785452, 16790436, 23986495, 24366543, 19321346, 15282312
Follows, from another pathway: MYC- and NICD1-dependent NFE2L2 gene expression (in Regulation of NFE2L2 gene expression)
Followed by: step 36
Leads on, in another pathway, to: NFE2L2 inducers bind to KEAP1:CUL3:RBX1:NFE2L2 (in Potential therapeutics for SARS)

36. KEAP1:NEDD8-CUL3:RBX1 complex ubiquitinates NFE2L2
The KEAP1:CUL3:RBX1 E3-ubiquitin ligase complex is a negative regulator of Nuclear factor erythroid 2-related (NFE2L2). In the absence of oxidative alterations this E3-ubiquitin ligase complex is bound to NFE2L2 and targets it for ubiquitination (Cullinan et al, 2004; Kobayashi et al, 2004; reviewed in Baird and Yamamoto, 2020).
Equation: KEAP1:NEDD8-CUL3:RBX1:NFE2L2 + 3 ubiquitin -> ub-NFE2L2:KEAP1:NEDD8-CUL3:RBX1
Location: cytosol
Catalysed by: KEAP1:NEDD8-CUL3:RBX1:NFE2L2, ubiquitin protein ligase activity (active unit: RBX1) (EC 2.3.2.-)
Inhibitors (-): NFE2L2 inducers:KEAP1:CUL3:RBX1:NFE2L2 (active unit: NFE2L2 inducers) | ROS
Where:
  ubiquitin = any of RPS27A(1-76), UBA52(1-76), UBB(1-76), UBB(77-152), UBB(153-228), UBC(1-76), UBC(77-152), UBC(153-228), UBC(229-304), UBC(305-380), UBC(381-456), UBC(457-532), UBC(533-608), UBC(609-684)
  ub-NFE2L2:KEAP1:NEDD8-CUL3:RBX1 = complex of 2 KEAP1:NEDD8-CUL3:RBX1, ub-NFE2L2
  ub-NFE2L2: with ubiquitinylated lysine
  NFE2L2 inducers:KEAP1:CUL3:RBX1:NFE2L2 = complex of KEAP1:NEDD8-CUL3:RBX1:NFE2L2, NFE2L2 inducers
  NFE2L2 inducers = any of sulforaphane, MMF, DMF
  sulforaphane = sulforaphane [Guide to Pharmacology:6569]
  MMF = monomethyl fumarate [Guide to Pharmacology:5786]
  DMF = dimethyl fumarate [Guide to Pharmacology:7045]
  ROS = reactive oxygen species
References, PMID: 15367669, 32284348, 15282312
Followed by: step 38

37. UBXN7 binds VCP hexamer:UBF1:NPLOC4
UBXN7 interacts with a complex of VCP, UBF1 and NPLOC4 to promote the CRL3- and 26 S proteasome-mediated degradation of factors such as NFE2L2 (Alexandru et al, 2008; Tao et al, 2017).
Equation: NPLOC4:UFD1:VCP hexamer + UBXN7 -> UBXN7:NPLOC4:UBF1:VCP hexamer
Location: cytosol
Where:
  NPLOC4:UFD1:VCP hexamer = complex of NPLOC4:UFD1, VCP hexamer
  NPLOC4:UFD1 = complex of NPLOC4, UFD1
  VCP hexamer = complex of 6 VCP
  UBXN7:NPLOC4:UBF1:VCP hexamer = complex of NPLOC4:UFD1, VCP hexamer, UBXN7
References, PMID: 28115426, 18775313
Followed by: step 38

38. UBXN7:UBF1:NPLOC4:VCP hexamer binds NFE2L2:CRL3 complex
VCP (also known as p97) is a hexameric ATPase with known roles in extracting ubiquinated substrates from multimeric E3 ligase complexes to promote their degradation by the 26S proteasome (Richly et al, 2005; Meyer et al, 2000; Rape et al, 2001; Tao et al, 2017; reviewed in van den Boom and Meyer, 2018). VCP has been shown to promote the extraction of ubiquitinated NFE2L2 from the KEAP1:CUL3:RBX1 complex in association with co-factors UBF1 and NPLOC4. UBXN7 also plays a role in the regulation of NFE2L2 protein levels, and interacts with VCP, UBF1 and NPLOC4 (Tao et al, 2017; Di Gregario et al, 2021).
Equation: ub-NFE2L2:KEAP1:NEDD8-CUL3:RBX1 + UBXN7:NPLOC4:UBF1:VCP hexamer -> ub-NFE2L2:KEAP1:NEDD8-CUL3:RBX1:UBXN7:UBF1:NPLOC4:VCP hexamer
Location: cytosol
Where:
  ub-NFE2L2:KEAP1:NEDD8-CUL3:RBX1:UBXN7:UBF1:NPLOC4:VCP hexamer = complex of ub-NFE2L2:KEAP1:NEDD8-CUL3:RBX1, UBXN7:NPLOC4:UBF1:VCP hexamer
References, PMID: 29153394, 15652483, 28115426, 11733065, 33444648, 10811609
Followed by: step 39

39. Ubiquitinated NFE2L2 is extracted from CRL3 complex for degradation
The complex of VCP/p97 with cofactors UFD1, NPLOC4 and UBXN7 extract ubiquitinated NFE2L2 from the KEAP1-CUL3 ubiquitin ligase complex prior to its 26S proteasome-mediated degradation (Tao et al, 2017; Di Gregorio et al, 2021; reviewed in van den Boom and Meyer, 2020).
Equation: ub-NFE2L2:KEAP1:NEDD8-CUL3:RBX1:UBXN7:UBF1:NPLOC4:VCP hexamer -> UBXN7:NPLOC4:UBF1:VCP hexamer + 2 KEAP1:NEDD8-CUL3:RBX1 + ub-NFE2L2
Location: cytosol
References, PMID: 29153394, 28115426, 33444648
Followed by: step 40

40. 26S proteasome degrades Ub-NFE2L2
Ubiquitinated Nuclear factor erythroid 2-related (NFE2L2) undergoes proteasomal degradation and this maintains the protein level and activity at low levels. (Kobayashi et al, 2004; McMahon et al, 2003)
Equation: ub-NFE2L2 -> ubiquitin
Location: cytosol
Catalysed by: 26S proteasome, endopeptidase activity
References, PMID: 12682069, 15282312

41. Translation of DCUN1D3 is inhibited by PUM2
PUM2 is a sequence-specific RNA binding protein that binds DCUN1D3 mRNA and decreases levels of mature DCUN1D3 protein, likely by promoting mRNA degradation (Galgano et al, 2008; Huang et al, 2014).
Equation: DCUN1D3 mRNA [cytosol] -> MyrG-DCUN1D3 [plasma membrane]
Inhibitors (-): PUM2:DCUN1D3 mRNA [cytosol] (active unit: PUM2)
Where:
  MyrG-DCUN1D3: with N-myristoylglycine at 2
  PUM2:DCUN1D3 mRNA = complex of PUM2, DCUN1D3 mRNA
References, PMID: 18776931, 25349211
Followed by: step 42

42. MyrG-DCUN1D3 binds CRL1 E3 ubiquitin ligase complex
DCUN1D3 binds to CRL1 ligase complexes to antagonize their neddylation and activation. DCUN1D3 is unique among the DCUN1D family members in that is N-terminally myristolyated, resulting in plasma membrane localization. Binding of DCUN1D3 to CUL1-containing E3 ligase complexes sequesters the cullin complexes at the plasma membrane, inhibiting their DCUN1D1-mediated neddylation (Huang et al, 2014). Although in this reaction DCUN1D3 is shown binding to cullin E3 ligases in complex with COMMD proteins and CCDC22, DCUN1D3 has also been shown to interact with CAND1 and the precise timing of this sequestration binding event remains to be clarified.
Equation: MyrG-DCUN1D3 [plasma membrane] + SCF E3 ubiquitin ligase:COMMDs;CCDC22 [cytosol] -> CRL1 E3 ubiquitin ligase complex:MyrG-DCUN1D3 [plasma membrane]
Where:
  SCF E3 ubiquitin ligase:COMMDs;CCDC22 = complex of SCF E3 ubiquitin ligase, COMMDs:CCDC22
  CRL1 E3 ubiquitin ligase complex:MyrG-DCUN1D3 = complex of MyrG-DCUN1D3, SCF E3 ubiquitin ligase:COMMDs;CCDC22
References, PMID: 25349211

43. MUL1 ubiquitinates UBXN7
MUL1 is an E3 ligase located in the outer mitochondrial membrane with its RING domain facing the cytosol. MUL1 ubiquitinates the cullin scaffold/adaptor protein UBXN7 at lysine residues K14 and K412, promoting its 26S proteasome-dependent degradation (Cilenti et al, 2020, DiGregorio et al, 2021).
Protein levels of UBXN7, in turn, govern the stability and and activity of various cullin E3 ligase complexes, including the VHL:CUL2 ligase complex and the KEAP1:CUL3 ligase complex. Ubiquitination by these CRL cullin ligase complexes promote the degradation of transcription factors such as HIF1alpha and NFE2L2, which play roles in the response to hypoxia and oxidative stress (Iwai et al. 1999, Kamura et al. 2000, Ohh et al. 2000, Groulx and Lee 2002, Maynard et al. 2003; Tao et al, 2017; Itoh et al. 1999, Cullinan et al. 2004, Kobayashi et al. 2004, Zhang et al. 2004, Furukawa & Xiong 2005). High levels of UBXN7 lead to HIF1alpha accumulation, whereas low levels of UBXN7 correlate with an increase in NFE2L2 protein.
By regulating UBXN7 levels in response to reactive oxygen species and hypoxic stress, MUL1 affects the protein levels of HIF1alpha and NFE2L2 and ultimately their targets and may contribute to a switch between glycolysis and oxidative phosphorylation. The role of MUL1 in regulating these factors through UBXN7 protein levels may contribute to the Warburg effect, common in many cancers, where cells switch to glycolysis even in the presence of adequate oxygen. Consistent with this, downregulation of UBXN7 is associated with increased oxidative phosphorylation while high levels of UBXN7 promote glycolysis (Cilenti et al, 2020; Di Gregorio et al, 2021).
Equation: UBXN7 + 3 ubiquitin -> ub-UBXN7
Location: cytosol
Catalysed by: MUL1 dimer [mitochondrial outer membrane], ubiquitin protein ligase activity (EC 2.3.2.-)
Where:
  ub-UBXN7: with ubiquitinylated lysine at 14, ubiquitinylated lysine at 412
  MUL1 dimer = complex of 2 MUL1
References, PMID: 32005965, 10878807, 15367669, 33444648, 9887101, 15572695, 15601839, 12538644, 10535940, 28115426, 10973499, 12101228, 15282312
Followed by: step 44

44. ub UBXN7 is degraded by the 26S proteasome
After MUL1-dependent ubiquitination, UBXN7 is degraded by the 26 S proteasome. This results in increased levels of NFE2L2 and corresponding decreased levels in HIF1alpha (Cilenti et al, 2020; Di Gregorio et al, 2021).
Equation: ub-UBXN7 -> ubiquitin
Location: cytosol
Catalysed by: 26S proteasome, endopeptidase activity
References, PMID: 32005965, 33444648

Participating genes (233): ADRM1, AMER1, ANKRD9, ASB1, ASB10, ASB11, ASB12, ASB13, ASB14, ASB15, ASB16, ASB17, ASB18, ASB2, ASB3, ASB4, ASB5, ASB6, ASB7, ASB8, ASB9, BIRC5, BRCA1, BTBD1, BTBD6, BTRC, CAND1, CCDC22, CCDC8, CCNF, CDKN1A, CISH, COMMD1, COMMD10, COMMD2, COMMD3, COMMD4, COMMD5, COMMD6, COMMD7, COMMD8, COMMD9, COP1, COPS2, COPS3, COPS4, COPS5, COPS6, COPS7A, COPS7B, COPS8, CUL1, CUL2, CUL3, CUL4A, CUL4B, CUL5, CUL7, CUL9, DCAF10, DCAF11, DCAF13, DCAF16, DCAF17, DCAF4, DCAF5, DCAF6, DCAF7, DCAF8, DCUN1D1, DCUN1D2, DCUN1D3, DCUN1D4, DCUN1D5, DDA1, DDB1, DDB2, DPP3, DTL, ELOB, ELOC, EPAS1, ERCC8, FBXL12, FBXL13, FBXL14, FBXL15, FBXL16, FBXL18, FBXL19, FBXL20, FBXL21P, FBXL22, FBXL3, FBXL4, FBXL5, FBXL7, FBXL8, FBXO10, FBXO11, FBXO15, FBXO17, FBXO2, FBXO21, FBXO22, FBXO27, FBXO30, FBXO31, FBXO32, FBXO4, FBXO40, FBXO41, FBXO44, FBXO6, FBXO7, FBXO9, FBXW10, FBXW11, FBXW12, FBXW2, FBXW4, FBXW5, FBXW7, FBXW8, FBXW9, FEM1A, FEM1B, FEM1C, GAN, GPS1, HIF1A, HIF3A, KBTBD13, KBTBD6, KBTBD7, KBTBD8, KCTD6, KCTD7, KEAP1, KLHL11, KLHL13, KLHL2, KLHL20, KLHL21, KLHL22, KLHL25, KLHL3, KLHL41, KLHL42, KLHL5, KLHL9, LMO7, LRR1, LRRC41, MUL1, NAE1, NEDD8, NEURL2, NFE2L2, NPLOC4, NUB1, OBSL1, PALB2, PSMA1, PSMA2, PSMA3, PSMA4, PSMA5, PSMA6, PSMA7, PSMB1, PSMB2, PSMB3, PSMB4, PSMB5, PSMB6, PSMB7, PSMC1, PSMC2, PSMC3, PSMC4, PSMC5, PSMC6, PSMD1, PSMD11, PSMD12, PSMD13, PSMD14, PSMD2, PSMD3, PSMD6, PSMD7, PSMD8, PUM2, RBBP5, RBBP7, RBX1, RNF7, RPS27A, SEM1, SENP8, SKP1, SKP2, SOCS2, SOCS3, SOCS5, SOCS6, SPSB1, SPSB2, SPSB3, SPSB4, SQSTM1, TULP4, UBA3, UBA52, UBB, UBC, UBD, UBE2D1, UBE2D2, UBE2D3, UBE2F, UBE2M, UBXN7, UCHL3, UFD1, VCP, VHL, WDR5, WDTC1, WSB1, WSB2, ZBTB16
Hepatitis B virus genes: X